Organism: Escherichia coli K-12 MG1655
EC: 1.1.1.1
General function: Involved in zinc ion binding
Specific function: Preferred specificity is towards 1-propanol

## Reactions
Primary alcohol + NAD <=> Aldehyde + NADH + Hydrogen ion
trans-3-Chloro-2-propene-1-ol + NAD <=> trans-3-Chloroallyl aldehyde + NADH + Hydrogen ion
cis-3-Chloro-2-propene-1-ol + NAD <=> cis-3-Chloroallyl aldehyde + NADH + Hydrogen ion
Chloral hydrate + NADH + Hydrogen ion <=> Trichloroethanol + NAD + Water
Primary alcohol + NAD + Secondary alcohol <=> Aldehyde + NADH + Hydrogen ion + Ketone
a primary alcohol + NAD <=> an aldehyde + NADH + Hydrogen ion

## Metabolites
(2-Naphthyl)methanol; 1-Hydroxymethylnaphthalene; 2-Naphthaldehyde; 2-Phenyl-1,3-propanediol monocarbamate; 3,4-Dihydroxyphenylglycol; 3-Carbamoyl-2-phenylpropionaldehyde; 4-Hydroxy-5-phenyltetrahydro-1,3-oxazin-2-one; 5-Phenyl-1,3-oxazinane-2,4-dione; Acetaldehyde; Aldehyde; Ethanol; Hydrogen ion; NAD; NADH; Retinal; Retinol; Water

## Gene Ontology
Function: binding; catalytic activity; cation binding; ion binding; metal ion binding; oxidoreductase activity; transition metal ion binding; zinc ion binding
Process: metabolic process; oxidation reduction

## References
PMID 9097039, PMID 9278503, PMID 16738553, PMID 2158980

Protein: Alcohol dehydrogenase, propanol-preferring (adhP, b1478, UniProt P39451)